Equation: (13E)-labda-7,13-dien-15-yl diphosphate = labda-7,13(16),14-triene + diphosphate
Left side:
- (13E)-labda-7,13-dien-15-yl diphosphate [(5S,9S,10S,13E)-labda-7,13-dien-15-yl diphosphate(3−)]: CHEBI:63682; formula C20H33O7P2, charge -3; SMILES CC1=CC[C@H]2C(C)(C)CCC[C@]2(C)[C@H]1CC/C(C)=C/COP(=O)([O-])OP(=O)([O-])[O-]
Right side:
- labda-7,13(16),14-triene: CHEBI:138301; formula C20H32, charge 0; SMILES C=CC(=C)CC[C@H]1C(C)=CC[C@H]2C(C)(C)CCC[C@]12C
- diphosphate [diphosphate(3−)]: CHEBI:33019; formula HO7P2, charge -3; SMILES O=P([O-])([O-])OP(=O)([O-])O
Reaction SMILES (left to right): [H][C@@]12CC=C(C)[C@H](CC/C(C)=C/COP(=O)([O-])OP(=O)([O-])[O-])[C@@]1(C)CCCC2(C)C>>[H][C@@]12CC=C(C)[C@H](CCC(=C)C=C)[C@@]1(C)CCCC2(C)C.O=P([O-])([O-])OP(=O)([O-])O
Status: approved, chemically balanced.

Enzymes curated in Swiss-Prot (1 proteins, 1 organisms):
- Streptomyces clavuligerus: SCLAV_p0491 (B5GRC8; curator inference; PMID:26814669)

Literature: PMID:26814669

Enzyme classification: EC 4.2.3.192, labda-7,13(16),14-triene synthase
Cross-references: MetaCyc RXN-18983; KEGG R11859
Rhea entry RHEA:54636.
